H2BC26 (histone cluster 3, H2bb)
Signalling relations curated in SPIKE. Organism: Homo sapiens.

- Member of: H2B (family)